Brain–heart sympathetic pathway at the molecular level
Brain–heart interaction after acute ischemic stroke. Denise Battaglini, et al. Crit Care. 2020;24:163. PMC7175494, F3

Brain–heart sympathetic pathway at the molecular level. The “fight or flight” response of catecholaminergic storm, followed by hypothalamic–pituitary–adrenal axis and autonomic activation, is represented at the molecular level. Synaptic connection through neurons and myocytes is represented. Noradrenaline activates β1 receptors, which in turn activates cyclic adenosine monophosphate–protein kinase A (cAMP–PKA) signaling, with consequent release of Ca2+ from the sarcoplasmic reticulum for cell contraction. At the same time, noradrenaline activates β2 receptors, which, acting through the protein kinase B (Akt)-FOXO pathway, decrease protein degradation by ubiquitin, thus regulating cardiomyocyte proteostatic equilibrium and cardiac mass maintenance with muscle ring finger-1 (MuRF-1), which is upregulated in the deficient heart. FOXO, forkhead box O; Akt, protein kinase B; PKA, protein kinase A; cAMP, cyclic adenosine monophosphate, ATP, adenosine triphosphate; MuRF-1, muscle ring finger-1. Modified from "Martini FH. Fundamentals of Anatomy and Physiology. 8th ed. 2006. Chapter 20"
